EC 6.2.1.4: succinate-CoA ligase (GDP-forming) (BRENDA) (part 1 of 2)
Reaction: GTP + succinate + CoA = GDP + phosphate + succinyl-CoA
Class: Ligases > Forming carbon-sulfur bonds > Acid-thiol ligases
Synonyms: Synthetase, succinyl coenzyme A (guanosine diphosphate-forming), Succinyl-CoA synthetase (GDP-forming), Succinyl coenzyme A synthetase (guanosine diphosphate-forming), Succinate thiokinase, Succinic thiokinase, Succinyl coenzyme A synthetase, Succinyl CoA synthetase, Succinyl coenzyme A synthetase (GDP-forming), G-STK, SCS, Succinyl-CoA synthetase, SCS-alpha, SCS-beta, SCS-betaG, G-SCS, GTP-specific succinyl-CoA synthetase, succinate-CoA ligase, SUCL, ScsA, SucCDAm, succinyl-CoA synthase, succinyl-coenzyme A synthetase, GTP-specific SUCL, GTP-specific succinate:CoA ligase, GDP-forming SUCL, G-SUCL, SUCLG2, GTPSCS, GTP-forming SUCL, SUCLG1, succinyl-CoA synthetase subunit beta, ATP-specific SCS, SCSalpha, GTP-dependent succinate:CoA ligase
BRENDA pathways: citric acid cycle; methylaspartate cycle
KEGG pathways: Biosynthesis of secondary metabolites; Microbial metabolism in diverse environments; Propanoate metabolism
MetaCyc pathways: TCA cycle I (prokaryotic); TCA cycle II (plants and fungi); TCA cycle III (animals); TCA cycle V (2-oxoglutarate synthase); TCA cycle VIII (Chlamydia); anaerobic energy metabolism (invertebrates, mitochondrial); incomplete reductive TCA cycle; itaconate degradation; methylaspartate cycle; pyruvate fermentation to acetate V; pyruvate fermentation to acetate VI; reductive TCA cycle I; reductive TCA cycle II

Protein:
- Rattus norvegicus, Bos taurus, Mus musculus, Trypanosoma brucei, Sus scrofa, Acinetobacter calcoaceticus, Acinetobacter calcoaceticus subsp. anitratus, Bordetella bronchiseptica, Brevibacterium leucinophagum, Cereibacter sphaeroides, Chromobacterium violaceum, Mima polymorpha, Paracoccus denitrificans, Pseudomonas aeruginosa, Pseudomonas fluorescens, Pseudomonas stutzeri, Thermus aquaticus, Xanthomonas hyacinthi, Dictyostelium discoideum, Pigeon, Helicobacter pylori, Homo sapiens, Blastocystis hominis, Blastocystis hominis NandII [Henning 1988, Jenkins 1988a, Jenkins 1988b, Nishimura 1988, Weitzman 1986, Weitzman 1982, Baccanari 1973, Um 1993, Anschutz 1993, Um H.D.; Klein 1994, Birney 1995, Kowluru 2001, Johnson 1998, Fraser 2000, Lambeth 2004, Joyce 2007, Kibbey 2007, Fraser 2006, Tsugawa 2008, Joyce 2012, Li 2013, Luis 2013, Kacso 2016, Vashisht 2017, Luis 2014]
- gene SUCLA2; Homo sapiens [Miller 2011]
- new-born and adult; Sus scrofa [Bailey 1993]
- normal and diabetic; Rattus norvegicus [Jenkins 1986]
- organisms with a succinyl-CoA synthetase with a low Km-value for ADP and a high Km-value for GDP are listed in EC 6.2.1.5 [Weitzman 1982]
- sucC (A1UQV9) (subunit beta); Bartonella bacilliformis [Gomes 2016]
- succ (Q1KSE5) (gene scsA); Toxoplasma gondii [Fleige 2008]
- sucCD (B3TZD8), sucD (B3TZD9) (sucCD (B3TZD8): subunit beta; i.e. Tetrathiobacter mimigardefordensis, gene SucCDAm; sucD (B3TZD9): subunit alpha; i.e. Tetrathiobacter mimigardefordensis, gene SucCDAm); Advenella mimigardefordensis, Advenella mimigardefordensis DPN7T [Schuermann 2011]
- SUCLG1 (O19069); Sus scrofa [Ryan D.G.; Lin 1997]
- SUCLG1 (P53597); Homo sapiens [Carrozzo 2016]
- SUCLG1 (P53597), SUCLG2 (Q96I99) (gene SUCLG1 encodes the alpha-subunit and SUCLG2 encodes the catalytic beta-subunit; SUCLG1 (P53597): alpha-subunit; SUCLG2 (Q96I99): beta-subunit); Homo sapiens [Ostergaard 2008]
- SUCLG2 (P53590); Sus scrofa [Huang 2016, Huang 2015]
- SUCLG2 (Q96I99) (subunit beta); Homo sapiens [Dobolyi 2015]

Reaction and mechanism:
- GTP + succinate + CoA = GDP + phosphate + succinyl-CoA (catalytic mechanism); Sus scrofa [Li 2013]

Natural substrates and products:
- succinate-CoA ligase catalyses the reversible conversion of succinyl-CoA and ADP or GDP to succinate and ATP or GTP, cf. ATP-specific succinate:CoA ligase, EC 6.2.1.5; Homo sapiens [Ostergaard 2008]
- the enzyme supports GTP-dependent anabolic processes; Rattus norvegicus [Lambeth 2004]
- ADP + phosphate + succinyl-CoA <=> ATP + succinate + CoA; Homo sapiens [Dobolyi 2015]
- ATP + succinate + CoA -> ADP + phosphate + succinyl-CoA; Blastocystis hominis, Blastocystis hominis NandII [Vashisht 2017]
- ATP + succinate + CoA <=> ADP + phosphate + succinyl-CoA; Thermus aquaticus, Homo sapiens [Joyce 2012, Dobolyi 2015]
- GDP + phosphate + succinyl-CoA -> GTP + succinate + CoA (GTP generated by the activation of succinyl-CoA synthetase could promote key functional roles in the mitochondrial metabolism leading to insulin secretion); Rattus norvegicus [Kowluru 2001]
- GDP + phosphate + succinyl-CoA <=> GTP + succinate + CoA; Homo sapiens [Luis 2014]
- GTP + succinate + CoA -> ? (not involved in citric acid cycle); Trypanosoma brucei [Jenkins 1988b]
- GTP + succinate + CoA -> ? (production of succinyl-CoA for ketone body metabolism and as a precursor for porphyrins); Rattus norvegicus [Jenkins 1986]
- GTP + succinate + CoA -> ? (recycling of succinate to succinyl-CoA at the expense of GTP, involvement in heme biosynthesis); Mus musculus, Bos taurus [Jenkins 1988a]
- GTP + succinate + CoA -> GDP + phosphate + succinyl-CoA; Homo sapiens, Sus scrofa, Mus musculus, Bartonella bacilliformis [Ostergaard 2008, Huang 2016, Huang 2015, Kacso 2016, Carrozzo 2016, Gomes 2016]
- GTP + succinate + CoA -> GDP + phosphate + succinyl-CoA (SucCDAm is unspecific regarding ATP or GTP); Advenella mimigardefordensis, Advenella mimigardefordensis DPN7T [Schuermann 2011]
- GTP + succinate + CoA -> GDP + phosphate + succinyl-CoA (succinyl CoA synthetase converts succinyl CoA to succinate in the Krebs cycle. The enzyme activity is reduced, when Helicobacter pylori transforms to the coccoid form, a viable but non-culturable form with reduced metabolic activity, overview); Helicobacter pylori [Tsugawa 2008]
- GTP + succinate + CoA <=> GDP + phosphate + succinyl-CoA; Toxoplasma gondii, Homo sapiens, Sus scrofa [Fleige 2008, Ostergaard 2008, Li 2013, Luis 2013, Luis 2014]
- GTP + succinate + CoA <=> GDP + phosphate + succinyl-CoA (GTP is the preferred cosubstrate); Thermus aquaticus [Joyce 2012]

Substrates and products:
- no activity with citrate, fumarate and oxaloacetate; Sus scrofa [Huang 2016]
- the wild type enzyme has no activity with GTP; Blastocystis hominis, Blastocystis hominis NandII [Vashisht 2017]
- ATP + succinate + CoA -> ADP + phosphate + succinyl-CoA (enzyme has a low Km-value for ADP and for GDP); Paracoccus denitrificans, Thermus aquaticus, Cereibacter sphaeroides, Pseudomonas fluorescens, Pseudomonas aeruginosa, Pseudomonas stutzeri [Weitzman 1982]
- ATP + succinate + CoA -> ADP + phosphate + succinyl-CoA (enzyme has a very high Km-value for ADP and a low Km-value for GDP); Acinetobacter calcoaceticus subsp. anitratus, Acinetobacter calcoaceticus, Bordetella bronchiseptica, Brevibacterium leucinophagum, Chromobacterium violaceum, Mima polymorpha, Xanthomonas hyacinthi [Weitzman 1982]
- GTP + 3-sulfinopropionate + CoA -> GDP + phosphate + 3-sulfinopropionyl-CoA (SucCDAm is unspecific regarding ATP or GTP; product: determination of 3-sulfinopropionyl-CoA structure by using liquid chromatography-electrospray ionization-mass spectrometry); Advenella mimigardefordensis, Advenella mimigardefordensis DPN7T [Schuermann 2011]
- GTP + itaconate + CoA -> GDP + phosphate + itaconyl-CoA (SucCDAm is unspecific regarding ATP or GTP); Advenella mimigardefordensis, Advenella mimigardefordensis DPN7T [Schuermann 2011]
- GTP + L-malate + CoA -> GDP + phosphate + L-malyl-CoA (low activity); Sus scrofa [Huang 2016]
- GTP + succinate + CoA -> GDP + phosphate + succinyl-CoA; Rattus norvegicus, Mus musculus, Bos taurus, Trypanosoma brucei, Sus scrofa, Dictyostelium discoideum, Helicobacter pylori [Henning 1988, Jenkins 1988a, Jenkins 1988b, Nishimura 1988, Jenkins 1986, Weitzman 1986, Baccanari 1973, Um 1993, Anschutz 1993, Um H.D.; Klein 1994, Ryan D.G.; Lin 1997, Bailey 1993, Birney 1995, Kowluru 2001, Fraser 2000, Lambeth 2004, Tsugawa 2008]
- GTP + succinate + CoA -> GDP + phosphate + succinyl-CoA (enzyme has a low Km-value for ADP and for GDP); Paracoccus denitrificans, Thermus aquaticus, Cereibacter sphaeroides, Pseudomonas fluorescens, Pseudomonas aeruginosa, Pseudomonas stutzeri [Weitzman 1982]
- GTP + succinate + CoA -> GDP + phosphate + succinyl-CoA (enzyme has a very high Km-value for ADP and a low Km-value for GDP); Acinetobacter calcoaceticus subsp. anitratus, Acinetobacter calcoaceticus, Bordetella bronchiseptica, Brevibacterium leucinophagum, Chromobacterium violaceum, Mima polymorpha, Xanthomonas hyacinthi [Weitzman 1982]
- GTP + succinate + CoA -> GDP + phosphate + succinyl-CoA (substrate for mutant enzymes K46E/K114D and K46E/K114D/V113L/L227F); Blastocystis hominis, Blastocystis hominis NandII [Vashisht 2017]
- GTP + succinate + CoA -> GDP + phosphate + succinyl-CoA (succinate is the best substrate, SucCDAm is unspecific regarding ATP or GTP); Advenella mimigardefordensis, Advenella mimigardefordensis DPN7T [Schuermann 2011]
- GTP + succinate + CoA <=> GDP + phosphate + succinyl-CoA; Pigeon, Thermus aquaticus, Rattus norvegicus, Sus scrofa [Johnson 1998, Joyce 2007, Kibbey 2007, Fraser 2006]

Cofactors:
- nucleotide-binding site, binding structure crystal structure analysis, modling, detailed overview; Thermus aquaticus [Joyce 2012]
- ADP; Homo sapiens [Dobolyi 2015]
- ADP (the enzyme either ADP/ATP or GDP/GTP, but prefers GDP/GTP); Thermus aquaticus [Joyce 2012]
- ATP; Blastocystis hominis, Homo sapiens [Vashisht 2017, Dobolyi 2015]
- ATP (the enzyme either ADP/ATP or GDP/GTP, but prefers GDP/GTP); Thermus aquaticus [Joyce 2012]
- GDP; Homo sapiens, Sus scrofa [Ostergaard 2008, Li 2013, Luis 2013]
- GDP (allosteric regulator, at high concentration it serves as a substrate. However 100fold lower concentrations of GDP, which do not bind to the catalytic site to induce succinyl-CoA synthetase dephosphorylation, stimulate phosphorylation of p36, the alpha-subunit of succinyl-CoA synthetase); Dictyostelium discoideum [Um 1993]
- GDP (low concentrations stimulate phosphoenzyme formation by either GTP, or succinyl-CoA and phosphate); Sus scrofa, Dictyostelium discoideum [Um H.D.; Klein 1994]
- GDP (the enzyme either ADP/ATP or GDP/GTP, but prefers GDP/GTP); Thermus aquaticus [Joyce 2012]
- GTP; Toxoplasma gondii, Helicobacter pylori, Homo sapiens, Sus scrofa, Mus musculus, Bartonella bacilliformis [Fleige 2008, Tsugawa 2008, Ostergaard 2008, Li 2013, Luis 2013, Huang 2016, Huang 2015, Kacso 2016, Luis 2014, Carrozzo 2016, Gomes 2016]
- GTP (SucCDAm is unspecific regarding ATP or GTP); Advenella mimigardefordensis [Schuermann 2011]
- GTP (the enzyme either ADP/ATP or GDP/GTP, but prefers GDP/GTP); Thermus aquaticus [Joyce 2012]

Metals and ions:
- Mg2+; Helicobacter pylori, Homo sapiens [Tsugawa 2008, Ostergaard 2008]
- Mg2+ (SucCDAm is Mg2+- or Mn2+-dependent); Advenella mimigardefordensis [Schuermann 2011]
- Mg2+ (required); Sus scrofa [Huang 2016]
- Mg2+ (required for catalysis, Mn2+ can replace Mg2+ in catalysis); Thermus aquaticus [Joyce 2012]
- Mn2+ (Mn2+ can replace Mg2+ in catalysis); Thermus aquaticus [Joyce 2012]
- Mn2+ (SucCDAm is Mg2+- or Mn2+-dependent); Advenella mimigardefordensis [Schuermann 2011]
- Mn2+ (required); Thermus aquaticus [Joyce 2007]

Inhibitors (-):
- no inhibition by valproic acid; Homo sapiens [Luis 2013]
- not inhibited by valproic acid; Homo sapiens [Luis 2014]
- ADP; Bos taurus [Weitzman 1986]
- guanidinium hydrochloride (inactivation at 0.5 M); Thermus aquaticus [Joyce 2012]
- NaI (41% inhibition at 10 mM, the CoAT activity is inhibited by applying NaI to exponentially growing cell cultures, but the colony-forming ability is not affected); Helicobacter pylori [Tsugawa 2008]
- Urea (the Thermus aquaticus enzyme loses activity at 4-5.5 M urea, but it regains activity with increasing concentrations of urea, reaching 70% of its original activity in 8.5 M urea); Thermus aquaticus [Joyce 2012]
- valproyl-CoA (25-50% inhhibition at 1 mM); Homo sapiens [Luis 2013]
- valproyl-CoA (25-50% inhibition at 1 mM); Homo sapiens [Luis 2014]
- zinc chloride; Homo sapiens [Luis 2013]
- ZnCl2 (complete inhibition at 1mM); Homo sapiens [Luis 2014]

KM:
- kinetic mechanism and thermodynamic parameter values, quasi-steady-state models, evaluation of five different proposed mechanisms, overview. The ordered ter-ter mechanism with dead-end product inhibition of succinate against succinyl-CoA effectively matches kinetic data on pig heart enzyme, thermodynamic-constrained kinetic model; Sus scrofa [Li 2013]
- 0.004 mM for CoA (enzyme form pI 6.4); Sus scrofa [Baccanari 1973]
- 0.005 mM for CoA (enzyme form pI 5.8); Sus scrofa [Baccanari 1973]
- 0.006 mM for CoA (enzyme forms pI 6.2 and pI 6.0); Sus scrofa [Baccanari 1973]
- 0.007 mM for CoA (enzyme form pI 5.9); Sus scrofa [Baccanari 1973]
- 0.007 mM for GDP (pH 8.0, 30°C); Pigeon [Johnson 1998]
- 0.009 mM for GTP (enzyme form pI 6.4); Sus scrofa [Baccanari 1973]
- 0.01 mM for GTP (enzyme form 6.0); Sus scrofa [Baccanari 1973]
- 0.011 mM for GTP (enzyme forms pI 6.2, pI 5.9 and pI 5.8); Sus scrofa [Baccanari 1973]
- 0.014 mM for GTP (refolded enzyme); Sus scrofa [Nishimura 1988]
- 0.027 mM for GTP (native enzyme); Sus scrofa [Nishimura 1988]
- 0.036 mM for CoA (pH 8.0, 30°C); Pigeon [Johnson 1998]
- 0.036 mM for GTP (pH 8.0, 30°C); Pigeon [Johnson 1998]
- 0.082 mM for GTP (mutant enzyme K46E/K114D/V113L/L227F, at pH 7.4 and 21°C); Blastocystis hominis [Vashisht 2017]
- 0.086 mM for succinyl-CoA (pH 8.0, 30°C); Pigeon [Johnson 1998]
- 0.143 mM for GTP (mutant enzyme K46E/K114D, at pH 7.4 and 21°C); Blastocystis hominis [Vashisht 2017]
- 0.145 mM for ATP (wild type enzyme, at pH 7.4 and 21°C); Blastocystis hominis [Vashisht 2017]
- 0.23 mM for ATP (mutant enzyme K46E/K114D, at pH 7.4 and 21°C); Blastocystis hominis [Vashisht 2017]
- 0.265 mM for ATP (mutant enzyme V113L/L227F, at pH 7.4 and 21°C); Blastocystis hominis [Vashisht 2017]
- 0.39 mM for succinate (enzyme form pI 6.4); Sus scrofa [Baccanari 1973]
- 0.43 mM for succinate (enzyme forms pI 5.9 and pI 5.8); Sus scrofa [Baccanari 1973]
- 0.45 mM for succinate (enzyme form pI 6.0); Sus scrofa [Baccanari 1973]
- 0.49 mM for succinate (pH 8.0, 30°C); Pigeon [Johnson 1998]
- 0.49 mM for succinate (wild type enzyme, at pH 7.4 and 21°C); Sus scrofa [Huang 2016]
- 0.63 mM for GTP (at pH 8.0 and 37°C); Homo sapiens [Luis 2014]
- 2.26 mM for phosphate (pH 8.0, 30°C); Pigeon [Johnson 1998]
- 5.1 mM for succinate (mutant enzyme V330M, at pH 7.4 and 21°C); Sus scrofa [Huang 2016]

kcat:
- 0.0078 s-1 for GTP (mutant enzyme K46E/K114D/V113L/L227F, at pH 7.4 and 21°C); Blastocystis hominis [Vashisht 2017]
- 0.0139 s-1 for ATP (wild type enzyme, at pH 7.4 and 21°C); Blastocystis hominis [Vashisht 2017]
- 0.0176 s-1 for ATP (mutant enzyme K46E/K114D, at pH 7.4 and 21°C); Blastocystis hominis [Vashisht 2017]
- 0.0177 s-1 for ATP (mutant enzyme V113L/L227F, at pH 7.4 and 21°C); Blastocystis hominis [Vashisht 2017]
- 0.0195 s-1 for GTP (mutant enzyme K46E/K114D, at pH 7.4 and 21°C); Blastocystis hominis [Vashisht 2017]

kcat/KM:
- 0.066 mM-1 s-1 for ATP (mutant enzyme V113L/L227F, at pH 7.4 and 21°C); Blastocystis hominis [Vashisht 2017]
- 0.076 mM-1 s-1 for ATP (mutant enzyme K46E/K114D, at pH 7.4 and 21°C); Blastocystis hominis [Vashisht 2017]
- 0.096 mM-1 s-1 for ATP (wild type enzyme, at pH 7.4 and 21°C); Blastocystis hominis [Vashisht 2017]
- 0.096 mM-1 s-1 for GTP (mutant enzyme K46E/K114D/V113L/L227F, at pH 7.4 and 21°C); Blastocystis hominis [Vashisht 2017]
- 0.136 mM-1 s-1 for GTP (mutant enzyme K46E/K114D, at pH 7.4 and 21°C); Blastocystis hominis [Vashisht 2017]

Specific activity:
- 22.1 µmol/min/mg; Pigeon [Johnson 1998]

Function:
- a water molecule and Pro20beta in Thermus aquaticus interact well with the guanine base and other residues of the nucleotide-binding site leading to the preference for GDP/GTP, but does not hinder the binding of ADP/ATP. Active site and succinate binding site structure analysis, overview; Thermus aquaticus [Joyce 2012]
- the GDP-dependent isozyme SUCLG2, EC 6.2.1.5, can complement the SUCLA2-related mitochondrial DNA depletion syndrome; Homo sapiens [Miller 2011]
- malfunction (a patient with a SUCLG1 mutation shows steatosis in liver histology and severe lactic acidosis, one patient shows combined deficiency of respiratory chain complexes I, III and IV in liver. The accumulated succinyl-CoA inhibits the reaction catalysed by methylmalonyl-CoA mutase or causes an equilibrium shift. mtDNA depletion in succinate-CoA ligase deficiency); Homo sapiens [Ostergaard 2008]
- malfunction (a patient with a SUCLG1 mutation shows steatosis in liver hstology and severe lactic acidosis, one patient shows combined deficiency of respiratory chain complexes I, III and IV in liver. The accumulated succinyl-CoA inhibits the reaction catalysed by methylmalonyl-CoA mutase or causes an equilibrium shift. mtDNA depletion in succinate-CoA ligase deficiency); Homo sapiens [Ostergaard 2008]
- malfunction (deficiency of SUCLA2 results in Leigh's or a Leigh-like syndrome with onset of severe hypotonia in early infancy, severemuscular atrophy, and sensorineural hearing impairment. SUCLA2-related mitochondrial DNA depletion syndrome is a result of mutations in the beta subunit of the ADP-dependent isoform of the Krebs cycle succinyl-CoA synthase, phenotype, overview); Homo sapiens [Miller 2011]
- malfunction (enzyme mutations cause the encephalomyopathic mitochondrial DNA depletion syndrome with methylmalonic aciduria); Homo sapiens [Carrozzo 2016]
- metabolism (key role of the enzyme in the Krebs cycle); Homo sapiens [Luis 2013]
- physiological function (SUCLG2, EC 6.2.1.5, to a higher degree than SUCLA2, is crucial for mtDNA maintenance involving mitochondrial NDPK); Homo sapiens [Miller 2011]
- physiological function (the enzyme participates in the tricarboxylic acid cycle, ketone body metabolism and haem biosynthesis); Sus scrofa [Li 2013]

Localisation:
- membrane; Toxoplasma gondii [Fleige 2008]
- mitochondrial matrix; Rattus norvegicus, Homo sapiens [Henning 1988, Ostergaard 2008]
- mitochondrion; Mus musculus, Bos taurus, Rattus norvegicus, Toxoplasma gondii, Homo sapiens [Jenkins 1988a, Weitzman 1986, Kowluru 2001, Lambeth 2004, Kibbey 2007, Fleige 2008, Ostergaard 2008, Miller 2011, Luis 2013, Luis 2014]

Source tissue:
- quantitative expression analysis in in tachyzoites and in vitro bradyzoites, overview; Toxoplasma gondii [Fleige 2008]
- the enzyme activity is reduced, when Helicobacter pylori transforms to the coccoid form, a viable but non-culturable form with reduced metabolic activity, overview; Helicobacter pylori [Tsugawa 2008]
- the enzyme is preferably expressed in anabolic tissues; Homo sapiens [Ostergaard 2008]
- bloodstream form; Trypanosoma brucei [Jenkins 1988b]
- bone marrow; Bos taurus [Jenkins 1988a]
- bradyzoite; Toxoplasma gondii [Fleige 2008]
- brain; Rattus norvegicus, Mus musculus [Jenkins 1986, Kacso 2016]
- brain (low activity); Rattus norvegicus [Lambeth 2004]
- cerebral cortex; Homo sapiens [Dobolyi 2015]
- fibroblast; Homo sapiens [Ostergaard 2008, Luis 2013, Dobolyi 2015, Luis 2014]
- fibroblast (primary); Homo sapiens [Miller 2011]
- heart; Sus scrofa, Rattus norvegicus, Bos taurus, Mus musculus [Nishimura 1988, Weitzman 1986, Baccanari 1973, Ryan D.G.; Lin 1997, Fraser 2000, Lambeth 2004, Li 2013, Kacso 2016]
- heart (newborn and adult); Sus scrofa [Bailey 1993]
- HIT-T15 cell (two distinct ATP-specific and GTP-specific succinyl-CoA synthetases); Rattus norvegicus [Kowluru 2001]
- INS-1 832/13 cell; Rattus norvegicus [Kibbey 2007]
- INS-1 cell (two distinct ATP-specific and GTP-specific succinyl-CoA synthetases); Rattus norvegicus [Kowluru 2001]
- kidney; Rattus norvegicus [Weitzman 1986, Lambeth 2004]
- kidney (high level); Homo sapiens [Ostergaard 2008]
- liver; Rattus norvegicus, Mus musculus, Pigeon, Homo sapiens [Henning 1988, Jenkins 1988a, Jenkins 1986, Weitzman 1986, Johnson 1998, Lambeth 2004, Ostergaard 2008, Kacso 2016]
- liver (high level); Homo sapiens [Ostergaard 2008]
- pancreatic islet; Rattus norvegicus [Kibbey 2007]
- skeletal muscle; Rattus norvegicus [Weitzman 1986]
- tachyzoite; Toxoplasma gondii [Fleige 2008]
- testis; Rattus norvegicus [Lambeth 2004]

Post-translational modification:
- phosphoprotein (the alpha-subunit of succinyl-CoA synthetase undergoes autophosphorylation at a histidine residue. Coprovision of exogenous succinate and CoA results in pronounced dephosphorylation of the phosphorylated alpha-subunit of succinyl-CoA synthetase); Rattus norvegicus [Kowluru 2001]

Variants:
- construction of a conditional knock-out mutant for the succinyl-CoA synthetase ScsA, depletion mutant displays a 30% reduction in growth rate, which can be restored by supplementation with 0.002 mM succinate in the tissue culture medium, the mitochondrial membrane potential in these parasites is unaltered, lack of a more severe phenotype, overview; Toxoplasma gondii [Fleige 2008]
- naturally occuring mutation c.113_114delAT causes succinate-CoA ligase deficiency; Homo sapiens [Ostergaard 2008]
- the GDP-dependent isozyme SUCLG2, EC 6.2.1.5, can complement the SUCLA2-related mitochondrial DNA depletion syndrome, a result of mutations in the beta subunit of the ADP-dependent isoform SUCLA2, EC 6.2.1.4; Homo sapiens [Miller 2011]
- the severe disorder in patients with SUCLG1 mutations is likely caused by the absence of both ASUCL and G-SUCL, and thereby a compromised formation of both ATP and GTP. Severe lactic acidosis is found in patients with SUCLG1 mutations, phenotype, overview; Homo sapiens [Ostergaard 2008]
- transposon mutagenesis and deletion of gene sucCD, accumulation of 3SP during 3,3'-dithiodipropionic acid degradation occurs in Tn5::mob-induced mutants of Advenella mimigardefordensis strain DPN7T disrupted in sucCD and in the defined deletion mutant Advenella mimigardefordensis DELTAsucCD; Advenella mimigardefordensis [Schuermann 2011]
- A209E (the mutation is associated with encephalomyopathic mitochondrial DNA depletion syndrome); Homo sapiens [Carrozzo 2016]
- E263K (the mutation is associated with encephalomyopathic mitochondrial DNA depletion syndrome); Homo sapiens [Carrozzo 2016]
- H71R (the mutation is associated with encephalomyopathic mitochondrial DNA depletion syndrome); Homo sapiens [Carrozzo 2016]
- K46E/K114D (the double mutant shows reduced activity with ATP and high specificity towards GTP compared to the wild type enzyme); Blastocystis hominis [Vashisht 2017]
- K46E/K114D/V113L/L227F (the quadruple mutant shows no activity with ATP and high activity towards GTP compared to the wild type enzyme); Blastocystis hominis [Vashisht 2017]
- V113L/L227F (the double mutant shows increased activity with ATP compared to the wild type enzyme); Blastocystis hominis [Vashisht 2017]
- V330M (the mutant exhibits an about 10fold higher Km value for succinate compared to the wild type enzyme); Sus scrofa [Huang 2016]

Subunits:
- alphaxbetay, x * 35000 + y * 44500, ATP-specific succinyl-CoA synthetase and GTP-specific succinyl-CoA synthetase incorporate the same alpha-subunit, SDS-PAGE; Pigeon [Johnson 1998]
- precursor of alpha-subunit 31630, calculation from nucleotide sequence; Rattus norvegicus [Henning 1988]
- structure comparisons, overview; Thermus aquaticus [Joyce 2012]
- x * 35000, SDS-PAGE; Blastocystis hominis [Vashisht 2017]
- x * 42740, subunit beta, calculated from amino acid sequence; Bartonella bacilliformis [Gomes 2016]
- x * 43600, SDS-PAGE; Mus musculus [Kacso 2016]
- heterodimer; Sus scrofa [Huang 2015]
- heterodimer (the enzyme is composed of an alpha subunit, encoded by SUCLG1, and a beta subunit, encoded by either SUCLA2 or SUCLG2. The alpha-subunit forms a heterodimer with either of its beta-subunits, resulting in an ADP-forming succinate-CoA ligase, EC 6.2.1.5, and a GDP-forming succinate-CoA ligase, EC 6.2.1.4, respectively); Homo sapiens [Ostergaard 2008]
- heterotetramer (alpha2beta2); Thermus aquaticus [Joyce 2012]

References:
[Henning 1988] Henning, W.D.; Upton, C.; McFadden, G.; Majumdar, R.; Bridger, W.A. Cloning and sequencing of the cytoplasmic precursor to the alpha subunit of rat liver mitochondrial succinyl-CoA synthetase (1988), Proc. Natl. Acad. Sci. USA, 85, 1432-1436.
[Jenkins 1988a] Jenkins, T.M.; Weitzman, P.D.J. Physiological role of animal succinate thiokinase (1988), FEBS Lett., 230, 6-8.
[Jenkins 1988b] Jenkins, T.M.; Eisenthal, R.; Weitzman, P.D.J. Two distinct thiokinases in both bloodstream and procyclic forms of Trypanosoma brucei (1988), Biochem. Biophys. Res. Commun., 151, 257-261.
[Nishimura 1988] Nishimura, J.S.; Ybarra J.; Mitchell, T.; Horowitz P.M. Isolation, amino acid analysis and refolding of subunits of pig heart succinyl-CoA synthetase (1988), Biochem. J., 250, 429-434.
[Jenkins 1986] Jenkins, T.M.; Weitzman, P.D.J. Distinct physiological roles of animal succinate thiokinases: Association of guanine nucleotide-linked succinate thiokinase with ketone body utilization (1986), FEBS Lett., 205, 215-218.
[Weitzman 1986] Weitzman, P.D.J.; Jenkins, T.; Else, A.J.; Holt, R.A. Occurrence of two distinct succinate thiokinases in animal tissues (1986), FEBS Lett., 199, 57-60.
[Weitzman 1982] Weitzman, P.D.J.; Jaskowska-Hodges, H. Pattern of nucleotide utilization in bacterial succinate thiokinases (1982), FEBS Lett., 143, 237-240.
[Baccanari 1973] Baccanari, D.P.; Cha, S. Succinate thiokinase. VI. Multiple interconvertible forms of the enzyme (1973), J. Biol. Chem., 248, 15-24.
[Um 1993] Um, H.D.; Klein, C. Evidence for allosteric regulation of succinyl-CoA synthetase (1993), Biochem. J., 295, 821-826.
[Anschutz 1993] Anschutz, A.L.; Um, H.D.; Siegel, N.R.; Veron, M.; Klein, C. P36, a Dictyostelium discoideum protein whose phosphorylation is stimulated by GDP, is homologous to the alpha-subunit of succinyl-CoA synthetase (1993), Biochim. Biophys. Acta, 1162, 40-46.
[Um H.D.; Klein 1994] Um H.D.; Klein, C. Regulatory role of GDP in the phosphoenzyme formation of guanine nucleotide: specific form of succinyl coenzyme A synthetase (1994), J. Protein Chem., 13, 177-185.
[Ryan D.G.; Lin 1997] Ryan D.G.; Lin, T.; Brownie, E.; Bridger, W.A.; Wolodko, W.T. Mutually exclusive splicing generates two distinct isoforms of pig heart succinyl-CoA synthetase (1997), J. Biol. Chem., 272, 21151-21159.
[Bailey 1993] Bailey, D.L.; Wolodko, W.T.; Bridger, W.A. Cloning, characterization, and expression of the beta subunit of pig heart succinyl-CoA synthetase (1993), Plant Sci., 2, 1255-1262.
[Birney 1995] Birney, M.A.; Klein, C. Cloning and expression of the alpha subunit of succinyl-CoA synthetase from Dictyostelium discoideum (1995), Arch. Biochem. Biophys., 319, 93-101.
[Kowluru 2001] Kowluru, A. Adenine and guanine nucleotide-specific succinyl-CoA synthetases in the clonal beta-cell mitochondria: implications in the beta-cell high-energy phosphate metabolism in relation to physiological insulin secretion (2001), Diabetologia, 44, 89-94.
[Johnson 1998] Johnson, J.D.; Muhonen, W.W.; Lambeth, D.O. Characterization of the ATP- and GTP-specific succinyl-CoA synthetases in pigeon. The enzymes incorporate the same alpha-subunit (1998), J. Biol. Chem., 273, 27573-27579.
[Fraser 2000] Fraser, M.E.; James, M.N.G.; Bridger, W.A.; Wolodko, W.T. Phosphorylated and dephosphorylated structures of pig heart, GTP-specific succinyl-CoA synthetase (2000), J. Mol. Biol., 299, 1325-1339.
[Lambeth 2004] Lambeth, D.O.; Tews, K.N.; Adkins, S.; Frohlich, D.; Milavetz, B.I. Expression of two succinyl-CoA synthetases with different nucleotide specificities in mammalian tissues (2004), J. Biol. Chem., 279, 36621-36624.
[Joyce 2007] Joyce, M.A.; Brownie, E.R.; Hayakawa, K.; Fraser, M.E. Cloning, expression, purification, crystallization and preliminary X-ray analysis of Thermus aquaticus succinyl-CoA synthetase (2007), Acta Crystallogr. Sect. F, 63, 399-402.
[Kibbey 2007] Kibbey, R.G.; Pongratz, R.L.; Romanelli, A.J.; Wollheim, C.B.; Cline, G.W.; Shulman, G.I. Mitochondrial GTP regulates glucose-stimulated insulin secretion (2007), Cell Metab., 5, 253-264.
[Fraser 2006] Fraser, M.E.; Hayakawa, K.; Hume, M.S.; Ryan, D.G.; Brownie, E.R. Interactions of GTP with the ATP-grasp domain of GTP-specific succinyl-CoA synthetase (2006), J. Biol. Chem., 281, 11058-11065.
[Fleige 2008] Fleige, T.; Pfaff, N.; Gross, U.; Bohne, W. Localisation of gluconeogenesis and tricarboxylic acid (TCA)-cycle enzymes and first functional analysis of the TCA cycle in Toxoplasma gondii (2008), Int. J. Parasitol., 38, 1121-1132.
[Tsugawa 2008] Tsugawa, H.; Suzuki, H.; Nakagawa, I.; Nishizawa, T.; Saito, Y.; Suematsu, M.; Hibi, T. Alpha-ketoglutarate oxidoreductase, an essential salvage enzyme of energy metabolism, in coccoid form of Helicobacter pylori (2008), Biochem. Biophys. Res. Commun., 376, 46-51.
[Ostergaard 2008] Ostergaard, E. Disorders caused by deficiency of succinate-CoA ligase (2008), J. Inherit. Metab. Dis., 31, 226-229.
[Miller 2011] Miller, C.; Wang, L.; Ostergaard, E.; Dan, P.; Saada, A. The interplay between SUCLA2, SUCLG2, and mitochondrial DNA depletion (2011), Biochim. Biophys. Acta, 1812, 625-629.
[Schuermann 2011] Schuermann, M.; Wuebbeler, J.H.; Grote, J.; Steinbuechel, A. Novel reaction of succinyl coenzyme A (succinyl-CoA) synthetase: activation of 3-sulfinopropionate to 3-Sulfinopropionyl-CoA in Advenella mimigardefordensis strain DPN7T during degradation of 3,3-dithiodipropionic acid (2011), J. Bacteriol., 193, 3078-3089.
[Joyce 2012] Joyce, M.A.; Hayakawa, K.; Wolodko, W.T.; Fraser, M.E. Biochemical and structural characterization of the GTP-preferring succinyl-CoA synthetase from Thermus aquaticus (2012), Acta Crystallogr. Sect. D, 68, 751-762.
[Li 2013] Li, X.; Wu, F.; Beard, D.A. Identification of the kinetic mechanism of succinyl-CoA synthetase (2013), Biosci. Rep., 33, 145-163.
[Luis 2013] Luis, P.B.; Ruiter, J.; Ijlst, L.; de Almeida, I.T.; Duran, M.; Wanders, R.J.; Silva, M.F. Valproyl-CoA inhibits the activity of ATP- and GTP-dependent succinate:CoA ligases (2013), J. Inherit. Metab. Dis., 37, 353-357.
[Huang 2016] Huang, J.; Fraser, M. Structural basis for the binding of succinate to succinyl-CoA synthetase (2016), Acta Crystallogr. Sect. D, 72, 912-921 .
[Huang 2015] Huang, J.; Malhi, M.; Deneke, J.; Fraser, M.E. Structure of GTP-specific succinyl-CoA synthetase in complex with CoA (2015), Acta Crystallogr. Sect. F, 71, 1067-1071 .
[Kacso 2016] Kacso, G.; Ravasz, D.; Doczi, J.; Nemeth, B.; Madgar, O.; Saada, A.; Ilin, P.; Miller, C.; Ostergaard, E.; Iordanov, I.; Adams, D.; Vargedo, Z.; Araki, M.; Araki, K.; Nakahara, M.; Ito, H.; Gal, A.; Molnar, M.J.; Nagy, Z.; Patocs, A.; Adam-Vizi, V.; Chinopoulos, C. Two transgenic mouse models for beta-subunit components of succinate-CoA ligase yielding pleiotropic metabolic alterations (2016), Biochem. J., 473, 3463-3485 .
[Vashisht 2017] Vashisht, K.; Verma, S.; Gupta, S.; Lynn, A.M.; Dixit, R.; Mishra, N.; Valecha, N.; Hamblin, K.A.; Maytum, R.; Pandey, K.C.; van der Giezen, M. Engineering nucleotide specificity of succinyl-CoA synthetase in Blastocystis the emerging role of gatekeeper residues (2017), Biochemistry, 56, 534-542 .
[Dobolyi 2015] Dobolyi, A.; Bago, A.G.; Gal, A.; Molnar, M.J.; Palkovits, M.; Adam-Vizi, V.; Chinopoulos, C. Localization of SUCLA2 and SUCLG2 subunits of succinyl CoA ligase within the cerebral cortex suggests the absence of matrix substrate-level phosphorylation in glial cells of the human brain (2015), J. Bioenerg. Biomembr., 47, 33-41 .
[Luis 2014] Luis, P.; Ruiter, J.; IJlst, L.; De Almeida, I.; Duran, M.; Wanders, R.; Silva, M. Valproyl-CoA inhibits the activity of ATP- and GTP-dependent succinate CoA ligases (2014), J. Inherit. Metab. Dis., 37, 353-357 .
[Carrozzo 2016] Carrozzo, R.; Verrigni, D.; Rasmussen, M.; de Coo, R.; Amartino, H.; Bianchi, M.; Buhas, D.; Mesli, S.; Naess, K.; Born, A.P.; Woldseth, B.; Prontera, P.; Batbayli, M.; Ravn, K.; Joensen, F.; Cordelli, D.M.; Santorelli, F.M.; Tulinius, M.; Darin, N.; Duno, M.; Jouvencel, P.; Burlina, A.; Stangoni, G.; , B. Succinate-CoA ligase deficiency due to mutations in SUCLA2 and SUCLG1 phenotype and genotype correlations in 71 patients (2016), J. Inherit. Metab. Dis., 39, 243-252 .
[Gomes 2016] Gomes, C.; Palma, N.; Pons, M.J.; Magallon-Tejada, A.; Sandoval, I.; Tinco-Valdez, C.; Gutarra, C.; Del Valle-Mendoza, J.; Ruiz, J.; Matsuoka, M. Succinyl-CoA synthetase New antigen candidate of Bartonella bacilliformis (2016), PLoS Negl. Trop. Dis., 10, e0004989 .